An enzyme class
Reactions measured:
- L-Serine <-> D-Serine

EC 5.1.1.18, serine racemase (SABIO-RK enzyme)
Other names: serine racemase; SRR
Class: Isomerases > Racemases and epimerases > Acting on amino acids and derivatives